MNXR168377: reaction in the MetaNetX namespace

Reaction: hydrogencarbonate + propanoyl-CoA + ATP = methylmalonyl-CoA + H(+) + ADP + phosphate
Mass and charge balanced.

The same reaction in each source database:
- Rhea 43660: propanoyl-CoA + hydrogencarbonate + ATP = methylmalonyl-CoA + ADP + phosphate + H(+)
